Pathway figure: The urea cycle is influenced by Mn, which is an essential cofactor for three enzymes: Arginases (ARG), Agmatinases (AGM) and Glutamine Synthetase (GS)
Paper: Reduced bioavailable manganese causes striatal urea cycle pathology in Huntington’s disease mouse model. Terry Jo V. Bichell, et al. Biochim Biophys Acta. ;1863(6):1596-1604. PMC5515276, Fig. 5

Caption: The urea cycle is influenced by Mn, which is an essential cofactor for three enzymes: Arginases (ARG), Agmatinases (AGM) and Glutamine Synthetase (GS). Arginase pathway related metabolites are altered in HD striatum; and Mn exposure ameliorates this phenotype. (A) Representation of the urea cycle in WT striatum with the presence of adequate Mn (Note: ARG is a homotrimer with 2 Mn ions per monomer, AGM is a hexamer composed of dimers, and GS is composed of 8–12 identical subunits, each with two Mn ions, though Mg can substitute for Mn in GS). (B) Representation of the striatal urea cycle in the HD model with reduced bioavailable Mn, resulting in increased metabolites (indicated in pink).
